Relations of Homo sapiens PRR9 in Comparative Toxicogenomics Database, through Pathway Commons

PRR9 is affected by crocidolite asbestos [PMID 25757056]; ethylparaben [PMID 37690743]; hydroquinone [PMID 31256213]; sodium dodecyl sulfate [PMID 31734321].